# hygromycin B 4-O-kinase
EC 2.7.1.163
Class: Transferases > Transferring phosphorus-containing groups > Phosphotransferases with an alcohol group as acceptor
Systematic name: ATP:hygromycin-B 4-O-phosphotransferase
Also called: hygromycin-B kinase (ambiguous)

Reaction:
* ATP + hygromycin B = ADP + 4-O-phosphohygromycin B

Reactions in KEGG:
* ATP + Hygromycin B <=> ADP + 4-O-Phosphohygromycin B (R09729)

Substrates:
* ATP; hygromycin B

Products:
* ADP; 4-O-phosphohygromycin B

Comment:
* Phosphorylates the antibiotic hygromycin B. Whereas the enzyme from Streptomyces hygroscopicus (EC 2.7.1.119; hygromycin-B 7''-O-kinase) catalyses the formation of 7''-O-phosphohygromycin B, this enzyme, found in Escherichia coli carrying a plasmid conferring resistance to hygromycin-B, forms 4-O-phosphohygromycin B.

Orthologs:
* hygromycin-B 4-O-kinase (hph, K18817)

History:
* EC 2.7.1.163 created 2009

References:
* Rao RN et al. Genetic and enzymatic basis of hygromycin B resistance in Escherichia coli. Antimicrob Agents Chemother 24:689-95 (1983) PMID:6318654
